Drug group: Ergometrine
KEGG drug group DG00446

## Class
* Neuropsychiatric agent
* DG01964  Ergot alkaloid
* Metabolizing enzyme substrate
* DG01633  CYP3A/CYP3A4 substrate
* DG02913  CYP3A4 substrate

## Members
* D07905  Ergometrine (INN)
* D01163  Ergonovine maleate (USP); Ergometrine maleate (JP19)

## Comment
* ATC code: G02AB03
